A working model of circPPP1R12A-73aa on promoting tumor pathogenesis and metastasis of CC via activating Hippo-YAP signaling pathway
A novel protein encoded by a circular RNA circPPP1R12A promotes tumor pathogenesis and metastasis of colon cancer via Hippo-YAP signaling. Xiao Zheng, et al. Mol Cancer. 2019;18:47. PMC6440158, Fig. 9

Candidate Homo sapiens genes, from OCR of the figure and alias matching: MST1, LATS1, LATS2
